phoenicoxanthin,reduced ferredoxin [iron-sulfur] cluster:oxygen 3'-oxidoreductase
KEGG reaction R07572

Equation
Phoenicoxanthin + 2 Reduced ferredoxin + H+ + Oxygen <=> Astaxanthin + 2 Oxidized ferredoxin + H2O

Compounds
H2O (C00001, H2O)
Oxygen (C00007, O2)
H+ (C00080, H)
Reduced ferredoxin (C00138)
Oxidized ferredoxin (C00139)
Astaxanthin (C08580, C40H52O4)
Phoenicoxanthin (C15967, C40H52O3)

Substrate-product pairs
Astaxanthin / Phoenicoxanthin (RC00704)

Pathways
Carotenoid biosynthesis (map00906)
Metabolic pathways (map01100)
Biosynthesis of secondary metabolites (map01110)

Modules
Astaxanthin biosynthesis, beta-carotene => astaxanthin (M01044)

Enzymes
beta-carotene 3-hydroxylase (EC 1.14.15.24)

Orthologs
beta-carotene 3-hydroxylase (crtZ, K15746): Arabidopsis BETA-OHASE_1, BETA-OHASE_2
beta-carotene 4-ketolase/3-hydroxylase (CRTS, ASY, K23037)

Comment
beta-carotene hydroxylase(crtZ)
